# LDAF1
Organism: Homo sapiens
Identifier: Q96B96
Protein name: Lipid droplet assembly factor 1

Regulation collected from pathway and interaction resources:
AR (Androgen receptor) regulates transcription of LDAF1 [HTRIdb; PMID 20610535]
Binding partners, no direction known: COQ8A [HINT, IntAct; PMID 25910212, 25416956]; GAD2 [HuRI, IntAct; PMID 25416956, 32296183]

Intercellular roles and location: intracellular, transmembrane